NUP145 (SGD:S000003060)
GO-CAM causal activity model. Organism: Saccharomyces cerevisiae S288C.

Annotated activities:
- NUP145 has RNA binding [direct assay: PMID 8044840]
- NUP145 acts in subtelomeric heterochromatin formation [mutant phenotype: PMID 16418532]
- NUP145 acts in NLS-bearing protein import into nucleus [genetic interaction: PMID 15039779]
- NUP145 acts in positive regulation of DNA-templated transcription [direct assay: PMID 15817685]
- NUP145 acts in post-transcriptional tethering of RNA polymerase II gene DNA at nuclear periphery [mutant phenotype: PMID 20932479]
- NUP145 acts in regulation of nucleocytoplasmic transport [mutant phenotype: PMID 23499021]
- NUP145 acts in double-strand break repair [mutant phenotype: PMID 16418532]
- NUP145 acts in telomere tethering at nuclear periphery [mutant phenotype: PMID 11862215]
- NUP145 acts in poly(A)+ mRNA export from nucleus [mutant phenotype: PMID 9001245]
- NUP145 acts in protein localization to nuclear inner membrane [genetic interaction: PMID 21659568]
- NUP145 acts in protein import into nucleus [genetic interaction: PMID 20647373]
- NUP145 acts in nuclear pore localization [mutant phenotype: PMID 9133678]
- NUP145 acts in tRNA export from nucleus [mutant phenotype: PMID 8524308]
- NUP145 has structural constituent of nuclear pore [mutant phenotype: PMID 22331846]
Other statements:
- NUP145 (part of nuclear pore central transport channel) [direct assay: PMID 18046406]
- NUP145 (part of nuclear pore outer ring) [direct assay: PMID 11823431]
- NUP145 (part of nuclear pore) [direct assay: PMID 10684247]
- poly(A)+ mRNA export from nucleus